4,5-dichlorocatechol degradation (MetaCyc pathway; reactions matched in BKMS-react)

1. 3-oxoadipate + NADP+ = 2-maleylacetate + NADPH + H+
   enzyme: maleylacetate reductase (EC 1.3.1.32)
   note: NAD+ (see R02988); natural substrates
   ids: KEGG R02989; MetaCyc MALEYLACETATE-REDUCTASE-RXN; BRENDA BR36814
2. 3-oxoadipate + NAD+ = 2-maleylacetate + NADH + H+
   enzyme: maleylacetate reductase (EC 1.3.1.32)
   note: NADP+ (see R02989); natural substrates
   ids: KEGG R02988; MetaCyc MALEYLACETATE-REDUCTASE-RXN_WOP; BRENDA BR36814_WOP
3. 2-chloro-2-(2-chloro-5-oxofuran-2-yl)acetate = 5-chloro-trans-dienelactone + chloride + H+
   enzyme: no enzyme assigned
   note: natural substrates
   ids: MetaCyc RXN-17092
4. 2-chloro-2-(2-chloro-5-oxofuran-2-yl)acetate = 2,3-dichloro-cis,cis-muconate + H+
   enzyme: Chloromuconate cycloisomerase (EC 5.5.1.7)
   note: natural substrates
   ids: MetaCyc RXN-9886
5. 5-chloro-3-oxoadipate = 2-maleylacetate + chloride + H+
   enzyme: no enzyme assigned
   note: natural substrates
   ids: MetaCyc RXN-18362
6. 5-chloro-3-oxoadipate + NADP+ = 5-chloromaleylacetate + NADPH + H+
   enzyme: maleylacetate reductase (EC 1.3.1.32)
   note: natural substrates
   ids: MetaCyc RXN-9885
7. 5-chloro-3-oxoadipate + NAD+ = 5-chloromaleylacetate + NADH + H+
   enzyme: maleylacetate reductase (EC 1.3.1.32)
   note: natural substrates
   ids: MetaCyc RXN-9885_WOP
8. 4,5-dichlorobenzene-1,2-diol + dioxygen = H+ + 2,3-dichloro-cis,cis-muconate
   enzyme:  (EC 1.13.11.M6)
   note: natural substrates
   ids: MetaCyc RXN-9884
9. 5-chloro-trans-dienelactone + H2O = 5-chloromaleylacetate + H+
   enzyme: carboxymethylenebutenolidase (EC 3.1.1.45) [Saccharomyces cerevisiae S288C YDL086W; Escherichia coli K-12 ysgA]
   note: natural substrates
   ids: MetaCyc RXN-9887
Gene names in square brackets are Swiss-Prot proteins with that EC number.